A pathway in Homo sapiens.

Interactions (the order is not curated; it follows the arrows of the diagram):
1. (PGA3, PGA4, PGA5, PGC) leads to (PGA3, PGA4, PGA5, PGC)
2. (PGA3, PGA4, PGA5, PGC) stimulates [Parietal cell production]
3. (PGA3, PGA4, PGA5, PGC) is converted to (Pepsin B, Pepsin C) (requires (Potassium chloride, Sodium chloride, Hydrochloric acid))
4. (PGA3, PGA4, PGA5, PGC) stimulates GAST
5. [Parietal cell production] leads to CBLIF
6. [Parietal cell production] leads to (Potassium chloride, Sodium chloride, Hydrochloric acid)
7. GAST leads to GAST (stimulated by GRP, Acetylcholine)
8. GAST stimulates [Parietal cell production]
9. GAST stimulates [Gastric histamine release] (PMID 1711780)
10. [Gastric histamine release] leads to Histamine (PMID 1711780)
11. Histamine stimulates [Parietal cell production]
12. (SCT, CCK, VIP) inhibits [Parietal cell production]
13. Acetylcholine stimulates [Parietal cell production]
14. Acetylcholine stimulates [Gastric histamine release]
15. GRP stimulates [Parietal cell production]
16. GRP stimulates [Gastric histamine release]
17. [Mucus and bicarbonate secretion] leads to (MUC6, Bicarbonate ions) (stimulated by (Potassium chloride, Sodium chloride, Hydrochloric acid); PMID 7215948, 6995243)

Genes and proteins (11): MUC6, PGA3, SCT, GAST, CCK, VIP, CBLIF, GRP, PGA4, PGA5, PGC

Metabolites: Histamine (Chemspider 753), Bicarbonate ions (Chemspider 749), Potassium chloride (Chemspider 4707), Sodium chloride (Chemspider 5044), Acetylcholine (Chemspider 182), Hydrochloric acid (Chemspider 307)

Pathway name: Gastric acid production
Organism: Homo sapiens. WikiPathways WP2596.
Classified as: regulatory pathway; gastrin secreting cell; parietal cell; epithelial cell of stomach; type ECL enteroendocrine cell; epithelial cell; foveolar cell of stomach; peptic cell; stomach enteroendocrine cell

Gastric acid forms a protective buffer against pathogenic agents. It is also essential in the digestion of the food. The stomach wall is protected to the high acidity by a mucus layer and bicarbonate ions.

Linked pathways: Mucus and bicarbonate secretion; Parietal cell production; Gastric histamine release
Diagram labels: Gastric chief cell; Pepsinogen; ECL cell; Foveolar cell
Notes on components:
- SCT: "Secretin" originally
- GAST: "Gastrin" originally
- CBLIF: "Gastric intrinsic factor" originally
Literature for components:
- MUC6: PMID 7680650
- [Mucus and bicarbonate secretion]: PMID 6995243
References:
- Williams SE et al. (1981) Demonstration of a pH gradient across mucus adherent to rabbit gastric mucosa: evidence for a 'mucus-bicarbonate' barrier. Gut. PMID 7215948
- Toribara NW et al. (1993) Human gastric mucin. Identification of a unique species by expression cloning. J Biol Chem. PMID 7680650
- Allen A et al. (1980) Mucus and bicarbonate secretion in the stomach and their possible role in mucosal protection. Gut. PMID 6995243
- Sandvik AK et al. (1991) CCK-B (gastrin) receptor regulates gastric histamine release and acid secretion. Am J Physiol. PMID 1711780
- Dekker J et al. (2002) The MUC family: an obituary. Trends Biochem Sci. PMID 11893509
- Sigurdsson HH et al. (2013) Mucus as a barrier to lipophilic drugs. Int J Pharm. PMID 23727593